ALPI: innate immunity interactions
Curated in InnateDB. Organism: Homo sapiens.

ALPI interacts with Irf5 (physical association). coimmunoprecipitation, embryonic kidney cell line, PMID 19786094
ALPI interacts with KRTAP10-3 (physical association). two hybrid, PMID 25416956
ALPI interacts with KRTAP10-8 (physical association). two hybrid, PMID 25416956
ALPI interacts with KRTAP10-9 (physical association). two hybrid, PMID 25416956